(A, B) Intracellular pharmacological chaperoning and matchmaking of G protein-coupled receptors (GPCRs) and downstream effects
Psychiatric Drugs Bind to Classical Targets Within Early Exocytotic Pathways: Therapeutic Effects. Henry A. Lester, et al. Biol Psychiatry. 2012 Dec 1;72(11):907-915. PMC6167061, F2

(A, B) Intracellular pharmacological chaperoning and matchmaking of G protein-coupled receptors (GPCRs) and downstream effects. (A) The conventional outside-in assumptions that GPCR antagonists manipulate second messengers and kinase cascades, resulting in gene activation. The diagram includes receptor trafficking in the late exocytotic/endocytotic pathway and signaling by p-arrestin. The diagram omits known facts about homodimerization and heterodimerization of GPCRs. (B) The inside-out view. Intracellular pharmacological chaperoning and matchmaking of GPCR and downstream effects, including reduction of endoplasmic reticulum (ER) stress and suppression of unfolded protein response. See also and . ATF4, activating transcription factor 4; ATF6, activating transcription factor 6; BiP, immunoglobulin binding protein; CSF, cerebrospinal fluid; IRE1, inositol-requiring enzyme 1; p-eIF2α, phosphorylated eukaryotic initiation factor 2α; PERK, protein kinase R-like endoplasmic reticulum-localized eukaryotic initiation factor 2α kinase; UPRE, unfolded protein response elements; XBP1, X-box binding protein 1.

Candidate Homo sapiens genes, from OCR of the figure and alias matching: ATF6, ATF4, EIF2A, XBP1
Candidate Mus musculus genes, from OCR of the figure and alias matching: Atf6, Atf4, Eif2a, Xbp1
